Type: chemical
Organism: Homo sapiens

Targets:
- [this chemical] down-regulates MTOR by chemical inhibition. Other
- [this chemical] down-regulates PI3K (complex) by chemical inhibition. Other
- [this chemical] down-regulates PIK3CA by chemical inhibition. Other
- [this chemical] down-regulates PIK3CG by chemical inhibition. Other

Regulator: PKI-587
Identifier: CID:44516953